# C1a-C1b:*-C1y:C5a-C5a
KEGG reaction class RC01275 (atom-type changes at the reaction centre, the different atoms and the matched atoms)

Substrate-product pairs:
  Pelletierine / L-(+)-Anaferine

Reactions:
  Piperideine + Pelletierine <=> L-(+)-Anaferine (R05130)
